OptFlux repository model iJK849: glycerophospholipid metabolism
Organism: an organism that the file does not name
9 reactions.

1. GPD1
   glyl3p + Nicotinamide adenine dinucleotide <-> Nicotinamide adenine dinucleotide - reduced + H+ + gp  (cytosol)

2. GNPAT
   gp + acylcoa -> Coenzyme A + agpi  (cytosol)

3. AYR1
   Nicotinamide adenine dinucleotide phosphate - reduced + H+ + agpi -> ag3pi + Nicotinamide adenine dinucleotide phosphate  (mitochondrion)

4. LPAAT_M
   ag3pi + acylcoa -> Coenzyme A + dag3pi  (mitochondrion)

5. LPAAT
   ag3pi + acylcoa -> Coenzyme A + dag3pi  (cytosol)

6. PLD
   ppc + H2O -> dag3pi + ch  (cytosol)

7. CHPT1
   dag12 + cdpch -> CMP C9H12N3O8P + dag3pi  (cytosol)

8. EPT1
   dag12 + cdpet -> pheth + CMP C9H12N3O8P  (cytosol)

9. PLD2
   pheth + H2O -> etn + dag3pi  (cytosol)